Possible Homo sapiens genes, matched automatically to the figure's text: ALG13, DPM3, DPM2, ALG11, ALG9, MOGS, GANAB

Caption: Diagram of the N-glycan metabolic pathway. Note: the red box indicates an upward adjustment; blue boxes indicate downward adjustments
Paper: Mechanistic and Functional Studies on the Microbial Induction of Wolfiporia cocos Liquid Fermentation Products. Zhikang Yang, et al. Foods. 2024 May;13(10). PMC11121235, F8
Pathway figure: N-glycan metabolic pathway
